NSD3 (Wolf-Hirschhorn syndrome candidate 1-like 1)
Signalling relations curated in SPIKE. Organism: Homo sapiens.

Downstream: NSD3 activates (+) the regulation of H3K4-met by H3K4-unmet by methylation, acting on H3K4-unmet [Kim 2006, PMID 16682010]
Downstream: NSD3 activates (+) the regulation of H3K27-met by H3K27-unmet by methylation, acting on H3K27-unmet [Wu 2010, PMID 20084102] [Kim 2006, PMID 16682010]
Interacts with: CBX3 (Y2H) [PMID 20936779]; CYCS (IP) [PMID 16713569]